Ligand: Draxin
Organism: Rattus norvegicus

Receptors in cell-cell communication lists:
Dcc (Netrin receptor DCC): listed by ConnectomeDB2025; PMID 29503192
Lrp6: listed by ConnectomeDB2025; inferred from the human pair; PMID 19857465